Reaction: 5-formiminotetrahydrofolate:glycine N-formiminotransferase
KEGG reaction R02729

Equation:
5-Formiminotetrahydrofolate + Glycine <=> Tetrahydrofolate + N-Formiminoglycine

Compounds:
Glycine (C00037, C2H5NO2)
Tetrahydrofolate (C00101, C19H23N7O6)
5-Formiminotetrahydrofolate (C00664, C20H24N8O6)
N-Formiminoglycine (C02718, C3H6N2O2)

Substrate-product pairs:
Tetrahydrofolate / 5-Formiminotetrahydrofolate (RC00223)
Glycine / N-Formiminoglycine (RC00776)

Pathways:
Purine metabolism (map00230)
One carbon pool by folate (map00670)
Metabolic pathways (map01100)

Enzymes:
glycine formimidoyltransferase (EC 2.1.2.4)

Cross-references:
RHEA: 24291
